Ortholog: stage II sporulation protein D (peptidoglycan lytic transglycosylase)
KEGG ortholog K06381
Symbol: spoIID
EC: 4.2.2.29

Functional classification
- KEGG Orthology (KO) > Brite Hierarchies > Protein families: metabolism > Peptidoglycan biosynthesis and degradation proteins
- Enzymes > 4. Lyases > 4.2  Carbon-oxygen lyases > 4.2.2  Acting on polysaccharides > 4.2.2.29  peptidoglycan lytic transglycosylase
- Peptidoglycan biosynthesis and degradation proteins > Peptidoglycan biosynthesis and degradation > Lytic transglycosylase

Genes in model organisms
- Bacillus subtilis subsp. subtilis 168: spoIID
- Synechocystis sp. PCC 6803: spoIID

Cross-references
- COG: COG2385

References
- Gutierrez J et al. SpoIID-mediated peptidoglycan degradation is required throughout engulfment during Bacillus subtilis sporulation. J Bacteriol 192:3174-86 (2010) doi:10.1128/JB.00127-10
- Nocadello S et al. Crystal Structures of the SpoIID Lytic Transglycosylases Essential for Bacterial Sporulation. J Biol Chem 291:14915-26 (2016) doi:10.1074/jbc.M116.729749
